# Coatomer subunit alpha (gene COPA, UniProt P53621, HMDBP08329, locus 1q23-q25); also called Alpha-COP, Alpha-coat protein, HEP-COP, HEPCOP, Proxenin, Xenin, Xenopsin-related peptide

Organism: Homo sapiens
Location: Xenin:Secreted
General function: Involved in structural molecule activity
Specific function: Xenin stimulates exocrine pancreatic secretion. It inhibits pentagastrin-stimulated secretion of acid, to induce exocrine pancreatic secretion and to affect small and large intestinal motility. In the gut, xenin interacts with the neurotensin receptor
Domains: WD40 (PF00400), Coatomer_WDAD (PF04053), COPI_C (PF06957)

## Associated metabolites
Guanosine triphosphate; Neurotensin; xenin

## Gene Ontology
Component: endoplasmic reticulum; copi vesicle coat; vesicle coat; membrane coat; intracellular membrane-bounded organelle; membrane-bounded organelle; organelle; protein complex; macromolecular complex
Function: cation binding; metal ion binding; unfolded protein binding; structural molecule activity; ion binding; binding; calcium ion binding; protein binding
Process: vesicle-mediated transport; protein folding; cellular protein metabolic process; metabolic process; protein metabolic process; intracellular protein transport; protein transport; transport; establishment of localization; macromolecule metabolic process

## References
PMID 15489334, PMID 15592455, PMID 16710414, PMID 18669648, PMID 19690332, PMID 18691976, PMID 15302935, PMID 17081983, PMID 17924679, PMID 19413330, PMID 16964243, PMID 19007248, PMID 8647451, PMID 1429581, PMID 9365789, PMID 9533652